# MRE 2029F20
Type: synthetic organic

Targets:
A1 receptor [ADORA1] (antagonist; pKi 6.7; human; PMID 16219300, 14998332)
A2A receptor [ADORA2A] (antagonist, selective; pKi 6.0; human; PMID 14998332)
A2B receptor [ADORA2B] (antagonist; pKi 8.3-8.5; human; PMID 16219300, 14998332)
A3 receptor [ADORA3] (antagonist, selective; pKi 6.0; human; PMID 14998332)